Relations between molecules in a Homo sapiens pathway from NCI Pathway Interaction Database.
These relations were computed from reaction records, so a cited paper may support only one of the underlying steps.

- 17beta-hydroxy-5alpha-androstan-3-one affects PIK3CA, PIK3R1 [PMID 7508938, 8223433, 9600074, 9632797, 10362354, 10585289 and 6 more].
- testosterone affects PIK3CA [PMID 7508938, 8223433, 9600074, 9632797, 10362354, 10585289 and 6 more]; PIK3R1 [PMID 7508938, 8223433, 9600074, 9632797, 10362354, 10585289 and 7 more].
- Each of CSF2RB, IL3RA changes the state of PIK3CA, PIK3R1 [PMID 7508938, 8223433, 9600074, 9632797, 10362354, 10585289 and 6 more]; STAT5A, STAT5B [PMID 7537213, 7720707, 8197455, 8665850, 8671609, 8977232 and 6 more].
- IL3 changes the state of PIK3CA, PIK3R1 [PMID 7508938, 8223433, 9600074, 9632797, 10362354, 10585289 and 6 more]; PRKACA, PRKACB, PRKACG [PMID 10949031, 16437163]; STAT5A, STAT5B [PMID 7537213, 7720707, 8197455, 8665850, 8671609, 8977232 and 6 more].
- JAK2 changes the state of PIK3CA [PMID 1375946, 1381348, 1718989, 7499247, 7499365, 7508938 and 58 more]; PIK3R1 [PMID 1375946, 1381348, 1718989, 7499247, 7499365, 7508938 and 59 more]; STAT5A [PMID 7521688, 7537213, 7608147, 7720707, 7744007, 8197455 and 182 more]; STAT5B [PMID 7521688, 7537213, 7608147, 7720707, 7744007, 8197455 and 51 more].
- PRKACA changes the state of IL3, IL3RA [PMID 10477722, 10949031].
- Each of PRKACB, PRKACG changes the state of IL3, IL3RA [PMID 10949031].
- SHC1 changes the state of PIK3CA [PMID 1375946, 1381348, 1652056, 1718989, 7499247, 7508938 and 67 more]; PIK3R1 [PMID 1375946, 1381348, 1718989, 7499247, 7508938, 7513258 and 39 more].
- YWHAZ changes the state of PIK3CA [PMID 7508938, 8223433, 9600074, 9632797, 10362354, 10585289 and 6 more]; PIK3R1 [PMID 7508938, 8223433, 9600074, 9632797, 10362354, 10430617 and 8 more].
- Each of CSF2RB, IL3, IL3RA controls phosphorylation of STAT5A, STAT5B [PMID 7537213, 7720707, 8671609, 8977232, 9389692, 11238105 and 2 more].
- JAK2 controls phosphorylation of STAT5A [PMID 7537213, 7720707, 8671609, 8977232, 9153303, 9389692 and 147 more]; STAT5B [PMID 7537213, 7720707, 8671609, 8977232, 9153303, 9389692 and 15 more].
- Each of PRKACA, PRKACB, PRKACG controls phosphorylation of CSF2RB [PMID 9389692, 10477722, 10949031, 16437163].
- Each of CSF2RB, IL3, IL3RA, JAK2, SHC1, YWHAZ controls transport of PIK3CA, PIK3R1 [PMID 7508938, 8223433, 9600074, 9632797, 10362354, 10585289 and 6 more].
- Each of CEBPB, HDAC1 controls expression of ID1 [PMID 8665850, 12574125].
- Each of STAT5A, STAT5B controls expression of BCL2L1 [PMID 8617294, 10679091, 15498775, 23103841, 23275004]; CISH [PMID 8665850, 11245630, 11867689, 14627821, 27423467]; CNKSR1, SRP9, YWHAG [PMID 15498775]; ID1 [PMID 8665850, 12574125]; OSM [PMID 8605875, 8665850, 10556323]; PIM1 [PMID 8665850, 10469654, 11867689, 15498859, 15528381, 19345670 and 3 more].
- Found in complexes with one another: CSF2RB, GAB2, GRB2, IL3, IL3RA, JAK2, PIK3CA, PIK3R1, SHC1 [PMID 7556090, 8112292, 9489702, 9516124, 9716598, 10372961 and 22 more].
- Found in complexes with one another: CSF2RB, GAB2, GRB2, IL3, IL3RA, JAK2, PTPN11 [PMID 8943348].
- Found in complexes with one another: CSF2RB, IL3, IL3RA, INPP5D, JAK2, SHC1.
- Found in complexes with one another: CSF2RB, IL3, IL3RA, SHC1, YWHAZ.
- Found in complexes with one another: HDAC1, STAT5A.
- Found in complexes with one another: HDAC1, STAT5B.

Genes (27): BCL2L1, CEBPB, CISH, CNKSR1, CSF2RB, GAB2, GRB2, HDAC1, ID1, IL3, IL3RA, INPP5D, JAK2, OSM, PIK3CA, PIK3R1, PIM1, PRKACA, PRKACB, PRKACG, PTPN11, SHC1, SRP9, STAT5A, STAT5B, YWHAG, YWHAZ
Small molecules (2): 17beta-hydroxy-5alpha-androstan-3-one; testosterone

Pathway: IL3-mediated signaling events